Dinoprostone
Equus caballus, Comparative Toxicogenomics Database, MeSH D015232

Interactions in context:
- VEGFA protein results in increased abundance of Dinoprostone (PMID 22492973)
